RHEA:88279: (4R)-4-hydroxydecanoyl-CoA + ATP = (4R)-4-phosphodecanoyl-CoA + ADP + H(+)

Left side:
- (4R)-4-hydroxydecanoyl-CoA [(4R)-hydroxydecanoyl-CoA(4−)]: CHEBI:747821; formula C31H50N7O18P3S, charge -4
- ATP [ATP(4−)]: CHEBI:30616; formula C10H12N5O13P3, charge -4; SMILES Nc1ncnc2c1ncn2[C@@H]1O[C@H](COP(=O)([O-])OP(=O)([O-])OP(=O)([O-])[O-])[C@@H](O)[C@H]1O
Right side:
- (4R)-4-phosphodecanoyl-CoA [(4R)-phosphodecanoyl-CoA(4−)]: CHEBI:747823; formula C31H49N7O21P4S, charge -6
- ADP [ADP(3−)]: CHEBI:456216; formula C10H12N5O10P2, charge -3; SMILES Nc1ncnc2c1ncn2[C@@H]1O[C@H](COP(=O)([O-])OP(=O)([O-])[O-])[C@@H](O)[C@H]1O
- H(+) [hydron]: CHEBI:15378; formula H, charge 1; SMILES [H+]
Status: approved, chemically balanced.

Literature: PMID:39174697
